Angiopoietin-1-Thrombomodulin pair inhibiting Protein C activation (Human)
Organism: Homo sapiens
Type: Gene Ontology causal activity model
Gene products: ANGPT1, F2, F5, F8, PROC, THBD

Activities:
1. receptor ligand activity, enabled by ANGPT1 [direct assay: PMID 29323190]
   input: THBD [PMID 29323190]
   occurs in: extracellular region [PMID 10218485]
   part of: positive regulation of coagulation [PMID 29323190]
   directly negatively regulates (-) step 2 (THBD signaling receptor activity) [direct assay: PMID 29323190]

2. signaling receptor activity, enabled by THBD [direct assay: PMID 10761923]
   input: PROC [PMID 26663133]
   occurs in: plasma membrane [PMID 17379830]
   part of: negative regulation of blood coagulation [PMID 10761923]
   provides input for step 3 (F2 serine-type endopeptidase activity) [direct assay: PMID 10761923]

3. serine-type endopeptidase activity, enabled by F2 [direct assay: PMID 12855810]
   input: PROC [PMID 1436107]
   occurs in: extracellular region [PMID 20421939]
   part of: negative regulation of blood coagulation [PMID 10761923]
   directly positively regulates (+) step 4 (PROC serine-type endopeptidase activity) [direct assay: PMID 12855810]

4. serine-type endopeptidase activity, enabled by PROC [mutant phenotype: PMID 25748729]
   input: F8 [PMID 6791548]; F5 [PMID 6791548]
   occurs in: extracellular region [PMID 14718574]
   part of: negative regulation of blood coagulation [PMID 15005336]